# Protein kinase AMP-activated catalytic subunit alphas
Organism: Homo sapiens
Source: HGNC, mainclass

Members (2):
1. PRKAA1, PRKAA2